Lipids
Gallus gallus, Comparative Toxicogenomics Database, MeSH D008055

Effects on cell and tissue processes:
- [Zinc Oxide results in decreased lipid homeostasis] which results in decreased abundance of Lipids, in Ovary (PMID 28648595)
